A KEGG ortholog group

Functional classification
* KEGG Orthology (KO) > Not Included in Pathway or Brite > Unclassified: genetic information processing > Viral proteins

Name of this ortholog: Ilarvirus coat protein
KEGG ortholog K27010
Symbol: s3gp2
